Organism: Homo sapiens
Source: CollecTRI2
Regulator class: DNA-binding transcription factor
Content: signed links from curated resources and from text mining of abstracts (ExTRI2); counts in brackets are statements of an increase or a decrease

Activated targets (3):
- BAK1 (BCL2 antagonist/killer 1): ExTRI2; PMID 37305392
- BBC3 (BCL2 binding component 3): ExTRI2; PMID 37305392
- TP53 (tumor protein p53): ExTRI2 (3 up, 0 down); PMID 37305392

Regulator: ZNF575 (zinc finger protein 575)
